# LuxR family transcriptional regulator, activator of tox operons
KEGG ortholog K20330
Symbol: toxJ

Pathways
- Quorum sensing (map02024)

Functional classification
- KEGG Orthology (KO) > Brite Hierarchies > Protein families: genetic information processing > Transcription factors
- Transcription factors > Prokaryotic type > Helix-turn-helix > LuxR family

Cross-references
- COG: COG2197

References
- Kim J et al. Quorum sensing and the LysR-type transcriptional activator ToxR regulate toxoflavin biosynthesis and transport in Burkholderia glumae. Mol Microbiol 54:921-34 (2004) doi:10.1111/j.1365-2958.2004.04338.x
